A compound

[Properties]
* Formula: C9H19N3O3
* Exact mass: 217.1426
* Mol weight: 217.27

[Reactions]
* ATP + L-Lysine + beta-Alanine <=> ADP + Orthophosphate + this compound (R00910, EC 6.3.2.11)
* this compound + H2O <=> beta-Alanine + L-Lysine (R00911, EC 3.4.13.4)

[Pathways]
* beta-Alanine metabolism (map00410)
* Metabolic pathways (map01100)

The compound described above: beta-Alanyl-L-lysine
KEGG compound C05341

[Cross-references]
* PubChem: 7719
* ChEBI: 27749
* NIKKAJI: J2.008.870B
